Pathway figure: Crystal structures of Mycobacterium tuberculosis KasA show mode of action within cell wall biosynthesis and its inhibition by thiolactomycin
Paper: Crystal structures of Mycobacterium tuberculosis KasA show mode of action within cell wall biosynthesis and its inhibition by thiolactomycin. Sylvia R. Luckner, et al. Structure. 2009 Jul 15;17(7):1004-1013. PMC2734888, F1

Caption: In M. tuberculosis, the FAS-II pathway elongates the C18+ acyl-CoAs from the type I pathway to C54-C56 fatty acids. The pathway is primed by the CoA-dependent β-ketoacyl-AcpM synthase FabH, which condenses the acyl-CoA with malonyl-AcpM to generate a β-ketoacyl-AcpM. The β-ketoacyl-AcpM is converted into a saturated enoyl-AcpM by the sequential actions of a β-ketoacyl-AcpM reductase (MabA), a dehydrase and a trans-2-enoyl-AcpM reductase (InhA). Subsequent rounds of elongation are initiated by either the KasA or KasB β-ketoacyl-AcpM synthases. KasA is thought to be responsible for the early rounds of fatty acid elongation, while KasB may be involved in later steps of mycolic acid biosynthesis (). Also shown is the malonyl-CoA AcpM transacylase (FabD) responsible for the synthesis of malonyl-AcpM.
